Organism: Homo sapiens

Regulation collected from pathway and interaction resources:
1. CDC7 (Cell division cycle 7-related protein kinase) activates [this gene product] [ACSN, HPRD, PhosphoPoint, Wang; PMID 15279786, 17018296, 17102137, 17116885, 17296725, 17303408, 17582221, 17660363, 18590585, 19793801, 7575488, 12614612]
2. DBF4 (Protein DBF4 homolog A) activates [this gene product] [ACSN, Wang; PMID 15279786, 17018296, 17102137, 17116885, 17296725, 17303408, 17582221, 17660363, 18590585, 19793801, 7575488]
3. ATM (Serine-protein kinase ATM) acts on [this gene product] [SPIKE; PMID 17525332, 20068231]
4. E2F4 (Transcription factor E2F4) activates [this gene product] [ACSN, SPIKE; PMID 11799067, 18319725]
5. MYCN (N-myc proto-oncogene protein) activates [this gene product] [SPIKE; PMID 17826980]
6. Signalling regulators without a cited paper, each activates [this gene product]: ACVR1 [Wang]
7. Signalling regulators without a cited paper, each acts on [this gene product]: CHEK1 [PhosphoSite, iPTMnet]
8. E2F1 (Transcription factor E2F1) induces transcription of [this gene product] [ARACNe-GTEx, JASPAR, NTNU.Curated, RegNetwork, TFactS, TRED, TRRUST, DoRothEA confidence A; PMID 11799067, 17210690]
9. E2F2 (Transcription factor E2F2) induces transcription of [this gene product] [ARACNe-GTEx, ExTRI, HOCOMOCO, NTNU.Curated, TFactS, DoRothEA confidence A; PMID 10327050, 24038359]
10. E2F4 (Transcription factor E2F4) induces transcription of [this gene product] [DoRothEA-A, HTRIdb, PAZAR, RegNetwork, TFactS, TRED, DoRothEA confidence A; PMID 11799067, 17531812]
11. CREB1 (Cyclic AMP-responsive element-binding protein 1) represses transcription of [this gene product] [ExTRI, NTNU.Curated; PMID 24038359]
12. E2F3 (Transcription factor E2F3) induces transcription of [this gene product] [JASPAR, TFactS, DoRothEA confidence A; PMID 10327050]
13. FOXO1 (Forkhead box protein O1) represses transcription of [this gene product] [JASPAR, TFactS, DoRothEA confidence A; PMID 17609436]
14. MYCN (N-myc proto-oncogene protein) induces transcription of [this gene product] [DoRothEA-A, HTRI, HTRIdb, TRRUST, DoRothEA confidence A; PMID 17826980]
15. TP53 (Cellular tumor antigen p53) represses transcription of [this gene product] [ExTRI, NTNU.Curated; PMID 17210690]
16. YY1 (Transcriptional repressor protein YY1) induces transcription of [this gene product] [ORegAnno, DoRothEA confidence D; PMID 22951020]
17. hsa-miR-885-5p targets the mRNA of [this gene product] [miRTarBase; PMID 21233845]
18. Phosphorylation at Thr633 by CHEK1 [PhosphoSite]
19. Binding partners, no direction known: CDC45 [HINT, Wang; PMID 32453425, 34694004, 34700328, 37506699]; CDC5L [HPRD, SPIKE; PMID 15232106, 16189514]; CDKN2A [HPRD, Lit-BM-17, SPIKE; PMID 15232106, 17145710]; CDKN2A [HPRD, Lit-BM-17, SPIKE; PMID 15232106, 17145710]; MCM2 [BioGRID, HINT, HPRD, IntAct, Lit-BM-17, SPIKE, Wang; PMID 24207054, 15236977, 16899510, 17296731, 22540012, 32453425, 34694004, 34700328, 36608662, 37506699, 12614612, 15232106, 11248027, 25963833, 16189514]; MCM3 [BioGRID, HINT, HPRD, IntAct, Lit-BM-17, SPIKE, Wang; PMID 25843623, 11248027, 12364596, 15236977, 22540012, 32453425, 33961781, 34694004, 34700328, 36608662, 37506699, 12614612, 15232106, 25963833, 16189514]; MCM4 [HINT, Wang; PMID 33961781, 36608662]; MCM6 [HINT, Wang; PMID 36608662]; MCM7 [HINT, HPRD, IntAct, Lit-BM-17, SPIKE, Wang; PMID 23764002, 32453425, 33961781, 36608662, 15232106, 11248027, 9099751, 16189514]; MCMBP [HINT, InnateDB, IntAct; PMID 17296731, 22540012, 24299456, 33961781]; MDFI [HPRD, SPIKE; PMID 16189514, 16713569]; NFKBIA [CancerCellMap, HPRD, NetPath, SPIKE; PMID 14743216, 17145710]; ORC1 [HPRD, Lit-BM-17, SPIKE, Wang; PMID 15232106, 16189514]; ORC2 [HPRD, Wang; PMID 12614612]; ORC3 [HPRD, SPIKE, Wang; PMID 15232106, 17145710]; ORC5 [HPRD, Lit-BM-17, SPIKE, Wang; PMID 15232106, 17145710]; ORC6 [HPRD, Wang; PMID 12614612]; STAT1 [HINT, HPRD, SPIKE; PMID 11248027, 9843502, 16189514]

Intercellular roles and location: intracellular
NetPath pathways: Tumor necrosis factor (TNF) alpha

Target: MCM5
Identifier: P33992
Protein name: DNA replication licensing factor MCM5